EC 2.6.1.39: 2-aminoadipate transaminase (BRENDA) (part 1 of 2)
Reaction: L-2-aminoadipate + 2-oxoglutarate = 2-oxoadipate + L-glutamate
Class: Transferases > Transferring nitrogenous groups > Transaminases
Synonyms: 2-aminoadipate aminotransferase, 2-aminoadipic aminotransferase, AAA-AT, AadAT, AAT, alpha-aminoadipate aminotransferase, alpha-aminoadipate aminotransferase (gene aro8), aminoadipate aminotransferase, aminoadipate aminotransferase/kynurenine aminotransferase II, Aro8, GKAT, glutamate-alpha-ketoadipate transaminase, glutamic-ketoadipic transaminase, halogenated tyrosine aminotransferase, KAT II/AADAT, kynurenine aminotransferase II, kynurenine aminotransferase II (EC 2.6.1.7), kynurenine/alpha-aminoadipate aminotransferase, More
BRENDA pathways: (S)-reticuline biosynthesis; C4 and CAM-carbon fixation; alanine metabolism; aspartate and asparagine metabolism; glutamate and glutamine metabolism; histidine metabolism; leucine metabolism; lysine metabolism; phenylalanine metabolism; tryptophan metabolism; tyrosine metabolism; valine metabolism
KEGG pathways: Alanine, aspartate and glutamate metabolism; Biosynthesis of secondary metabolites; Carbon fixation in photosynthetic organisms; Glucosinolate biosynthesis; Histidine metabolism; Isoquinoline alkaloid biosynthesis; Lysine biosynthesis; Lysine degradation; Microbial metabolism in diverse environments; Novobiocin biosynthesis; Pantothenate and CoA biosynthesis; Phenylalanine metabolism; Phenylalanine, tyrosine and tryptophan biosynthesis; Tropane, piperidine and pyridine alkaloid biosynthesis; Tryptophan metabolism; Tyrosine metabolism; Ubiquinone and other terpenoid-quinone biosynthesis; Valine, leucine and isoleucine biosynthesis; Valine, leucine and isoleucine degradation
MetaCyc pathways: (S)-reticuline biosynthesis I; 3-(4-hydroxyphenyl)pyruvate biosynthesis; 3-(imidazol-5-yl)lactate salvage; 4-hydroxybenzoate biosynthesis I (eukaryotes); C4 photosynthetic carbon assimilation cycle, NAD-ME type; C4 photosynthetic carbon assimilation cycle, PEPCK type; L-alanine biosynthesis I; L-alanine biosynthesis II; L-alanine degradation II (to D-lactate); L-alanine degradation III; L-alanine degradation V (oxidative Stickland reaction); L-alanine degradation VI (reductive Stickland reaction); L-asparagine degradation III (mammalian); L-aspartate biosynthesis; L-aspartate degradation I; L-glutamate degradation II; L-histidine degradation IV; L-histidine degradation V; L-leucine biosynthesis; L-leucine degradation I; L-leucine degradation III; L-leucine degradation IV (reductive Stickland reaction); L-leucine degradation V (oxidative Stickland reaction); L-lysine biosynthesis IV; L-lysine biosynthesis V; L-lysine degradation II (L-pipecolate pathway); L-lysine degradation V; L-lysine degradation XI; L-phenylalanine biosynthesis I; L-phenylalanine degradation II (anaerobic); L-phenylalanine degradation III; L-phenylalanine degradation IV (mammalian, via side chain); L-phenylalanine degradation VI (reductive Stickland reaction); L-tryptophan degradation IV (via indole-3-lactate); L-tryptophan degradation VIII (to tryptophol); L-tryptophan degradation XIII (reductive Stickland reaction); L-tyrosine biosynthesis I; L-tyrosine degradation I; L-tyrosine degradation II; L-tyrosine degradation III; L-tyrosine degradation IV (to 4-methylphenol); L-tyrosine degradation V (reductive Stickland reaction); L-valine biosynthesis; L-valine degradation I; L-valine degradation II; L-valine degradation III (oxidative Stickland reaction); TCA cycle VIII (Chlamydia); anaerobic energy metabolism (invertebrates, cytosol); atromentin biosynthesis; even iso-branched-chain fatty acid biosynthesis; indole-3-acetate biosynthesis II; indole-3-acetate biosynthesis VI (bacteria); malate/L-aspartate shuttle pathway; odd iso-branched-chain fatty acid biosynthesis; rosmarinic acid biosynthesis I

Hartline, R.A. Kynurenine aminotransferase from kidney supernatant (1985), Methods Enzymol., 113, 664-672.
Organisms: Rattus norvegicus
Natural substrates and products: L-2-aminoadipate + 2-oxoglutarate <=> 2-oxoadipate + L-glutamate
Substrates and products: 3,5-di-iodotyrosine + 2-oxoglutarate <=> 3,5-diiodophenylpyruvate + L-glutamate; DL-2-aminopimelic acid + 2-oxoglutarate <=> 2-oxoadipate + L-glutamate; L-norleucine + 2-oxoglutarate <=> 2-oxohexanoate + L-glutamate; less than 2% activity with L-aspartate, L-alanine, L-alpha-aminobutyrate, glycine, L-valine, L-leucine, L-isoleucine, L-norvaline, L-epsilon-aminocaproate, L-threonine, L-serine, L-homoserine, L-cysteine, L-methionine, L-lysine, L-arginine, L-citrulline, L-ornithine, L-histidine, L-tyrosine, L-tryptophan, L-phenylalanine, L-proline and L-glutamate; 2-aminoadipate aminotransferase and kynurenine aminotransferase, EC 2.6.1.7, activities are properties of a single protein
Specific activity: 2.65 µmol/min/mg (kynurenine aminotransferase activity); 26.1 µmol/min/mg (alpha-aminoadipate aminotransferase activity)
Localisation: mitochondrion
Source tissue: kidney
Subunits: dimer (2 * 45000, SDS-PAGE)
Molecular weight: 45000 Da (2 * 45000, SDS-PAGE); 85000 Da
pH stability: 6.5-7.5 (apoenzyme is most stable in this range during purification)
Names used: halogenated tyrosine aminotransferase

Mawal, M.R.; Mukhopadhyay, A.; Deshmukh, D.R. Purification and properties of kynurenine aminotransferase from rat kidney (1991), Biochem. J., 279, 595-599.
Organisms: Rattus norvegicus
Natural substrates and products: L-2-aminoadipate + 2-oxoglutarate <=> 2-oxoadipate + L-glutamate (lysine catabolic pathway)
Substrates and products: L-2-aminoadipate + 2-oxoglutarate <=> 2-oxoadipate + L-glutamate; KAT and AadAT activities are associated with 2 different proteins
Source tissue: kidney
Names used: AadAT

Mawal, M.R.; Deshmukh, D.R. alpha-Aminoadipate and kynurenine aminotransferase activities from rat kidney. Evidence for separate identity (1991), J. Biol. Chem., 266, 2573-2575.
Organisms: Rattus norvegicus
Substrates and products: KAT and AadAT activities are associated with 2 different proteins
Localisation: mitochondrion
Source tissue: kidney; liver
Names used: AadAT

Takeuchi, F.; Otsuka, H.; Shibata, Y. Purification, characterization and identification of rat liver mitochondrial kynurenine aminotransferase with alpha-aminoadipate aminotransferase (1983), Biochim. Biophys. Acta, 743, 323-330.
Organisms: Rattus norvegicus, Rattus norvegicus Wistar
Protein: Wistar [Rattus norvegicus, Rattus norvegicus Wistar]
Substrates and products: 2-aminoadipate aminotransferase and kynurenine aminotransferase, EC 2.6.1.7, activities are properties of a single protein [Rattus norvegicus]
Inhibitors (-): alpha-aminoadipate (competitive inhibition against kynurenine or 3-hydroxykynurenine) [Rattus norvegicus]
KM: 0.01 mM for 2-oxoadipate (pH 6.5, 37°C) [Rattus norvegicus]
Specific activity: 1.5 µmol/min/mg (kynurenine aminotransferase activity) [Rattus norvegicus]; 6.3 µmol/min/mg (alpha-aminoadipate aminotransferase activity) [Rattus norvegicus]
Localisation: mitochondrion [Rattus norvegicus]
Source tissue: liver [Rattus norvegicus]
Subunits: dimer (2 * 49500, SDS-PAGE) [Rattus norvegicus]
Molecular weight: 49500 Da (2 * 49500, SDS-PAGE) [Rattus norvegicus]
pH optimum: 6.5 (kynurenine aminotransferase activity) [Rattus norvegicus]
Thermal stability: 50-70 °C (both activities are not changed by heating at 50°C for 30 min, activities show a parallel decrease with time at 60°C and 70°C, both are completely lost by incubation at 70°C for 20 min) [Rattus norvegicus]
Storage: -80°C, stable for more than 1 month [Rattus norvegicus]

Buchli, R.; Alberati-Giani, D.; Malherbe, P.; Kohler, C.; Broger, C.; Cesura, A.M. Cloning and functional expression of a soluble form of kynurenine/alpha-aminoadipate aminotransferase from rat kidney (1995), J. Biol. Chem., 270, 29330-29335.
Organisms: Rattus norvegicus
Protein: Aadat (Q64602)
Natural substrates and products: L-2-aminoadipate + 2-oxoglutarate <=> 2-oxoadipate + L-glutamate (lysine catabolic pathway)
Substrates and products: kynurenine + 2-oxoglutarate => kynurenic acid + L-glutamate; L-2-aminoadipate + 2-oxoglutarate <=> 2-oxoadipate + L-glutamate; 2-aminoadipate aminotransferase and kynurenine aminotransferase, EC 2.6.1.7, activities are properties of a single protein
Specific activity: 1.56 µmol/min/mg
Source tissue: kidney
Subunits: dimer (2 * 45000, SDS-PAGE); dimer (2 * 47789, amino acid residues)
Molecular weight: 45000 Da (2 * 45000, SDS-PAGE); 47789 Da (2 * 47789, amino acid residues); 100000 Da (gel filtration)
Cloning: kynurenine/alpha-aminoadipate aminotransferase cDNA cloned and expressed in HEK-293 cells
Application: medicine (L-2-aminoadipate, the substrate for AadAT, is a well known astroglial-specific toxin, knowledge of the cerebral disposition of this compound is instrumental for the elucidation of its mechanism of toxicity and possible relevance in pathology)
Names used: AadAT; kynurenine/alpha-aminoadipate aminotransferase

Matsuda, M.; Ogur, M. Separation and specificity of the yeast glutamate-alpha-ketoadipate transaminase (1969), J. Biol. Chem., 244, 3352-3358.
Organisms: Saccharomyces cerevisiae
Protein: bakers' yeast, haploid strains MO-11-48A and X1049-2B, diploid strain F2, clonal isolate of commercial bakers' yeast
Natural substrates and products: L-2-aminoadipate + 2-oxoglutarate <=> 2-oxoadipate + L-glutamate
Cofactors: pyridoxal 5'-phosphate
Localisation: cytoplasm (glutamate-alpha-ketoadipate transaminase II); mitochondrion (glutamate-alpha-ketoadipate transaminase I)
Molecular weight: 100000 Da (mitochondrial isoform glutamate-alpha-ketoadipate transaminase I, gel filtration); 140000 Da (cytoplasmic isoform glutamate-alpha-ketoadipate transaminase II, gel filtration)
pH optimum: 8.5
Thermal stability: 45-70 °C (stable against heating at 45°C, 50°C, 55°C, 60°C, 65°C and 70°C for 10 min)
Purification: partial
Names used: GKAT

Tobes, M.C.; Mason, M. L-kynurenine aminotransferase and L-alpha-aminoadipate aminotransferase. I. Evidence for identity (1975), Biochem. Biophys. Res. Commun., 62, 390-397.
Organisms: Rattus norvegicus
Natural substrates and products: L-2-aminoadipate + 2-oxoglutarate <=> 2-oxoadipate + L-glutamate (lysine catabolic pathway)
Substrates and products: L-2-aminoadipate + 2-oxoglutarate <=> 2-oxoadipate + L-glutamate; 2-aminoadipate aminotransferase and kynurenine aminotransferase, EC 2.6.1.7, activities are properties of a single protein
Inhibitors (-): adipic acid (competitive inhibition with respect to L-kynurenine, but not to 2-oxoglutarate)
Source tissue: kidney; liver
Storage: -15°C, crude enzyme, little activity is lost over 3 months
Names used: AAT

Tobes, M.C.; Mason, M. alpha-Aminoadipate aminotransferase and kynurenine aminotransferase. Purification, characterization, and further evidence for identity (1977), J. Biol. Chem., 252, 4591-4599.
Organisms: Rattus norvegicus
Protein: albino rat
Natural substrates and products: L-2-aminoadipate + 2-oxoglutarate <=> 2-oxoadipate + L-glutamate (lysine catabolic pathway)
Substrates and products: L-2-aminoadipate + 2-oxoglutarate <=> 2-oxoadipate + L-glutamate; 2-aminoadipate aminotransferase and kynurenine aminotransferase, EC 2.6.1.7, activities are properties of a single protein
Cofactors: pyridoxal 5'-phosphate
Inhibitors (-): L-serine-O-sulfate
Specific activity: 2.65 µmol/min/mg (kynurenine aminotransferase activity); 26.1 µmol/min/mg (alpha-aminoadipate aminotransferase activity)
Source tissue: kidney
Subunits: dimer (2 * 45500, SDS-PAGE)
Molecular weight: 45500 Da (2 * 45500, SDS-PAGE); 82100 Da (gel filtration); 85000 Da (sucrose density gradient centrifugation)
Thermal stability: 60-70 °C (inactivation is initiated at 60°C and is near completion at 70°C)

Deshmukh, D.R.; Mungre, S.M. Purification and properties of 2-aminoadipate: 2-oxoglutarate aminotransferase from bovine kidney (1989), Biochem. J., 261, 761-768.
Organisms: Bos taurus, Rattus norvegicus, Rattus norvegicus Sprague-Dawley
Protein: bovine [Bos taurus]; Sprague-Dawley [Rattus norvegicus, Rattus norvegicus Sprague-Dawley]
Natural substrates and products: L-2-aminoadipate + 2-oxoglutarate <=> 2-oxoadipate + L-glutamate (lysine catabolic pathway) [Rattus norvegicus, Bos taurus]
Substrates and products: 2-aminoadipate + pyruvate <=> 2-oxoadipate + L-alanine [Rattus norvegicus, Bos taurus]; 3,5-di-iodotyrosine + 2-oxoglutarate <=> 3,5-diiodophenylpyruvate + L-glutamate [Rattus norvegicus, Bos taurus]; DL-2-aminopimelic acid + 2-oxoglutarate <=> 2-oxoadipate + L-glutamate [Rattus norvegicus, Bos taurus]; kynurenine + 2-oxoglutarate => kynurenic acid + L-glutamate [Rattus norvegicus]; L-2-aminoadipate + 2-oxoglutarate <=> 2-oxoadipate + L-glutamate [Rattus norvegicus, Bos taurus]; L-histidine + 2-oxoglutarate <=> 3-(1H-imidazol-4-yl)-2-oxopropanoate + L-glutamate [Rattus norvegicus, Bos taurus, Rattus norvegicus Sprague-Dawley]; L-histidine + pyruvate <=> 3-(1H-imidazol-4-yl)-2-oxopropanoate + L-alanine [Rattus norvegicus, Bos taurus, Rattus norvegicus Sprague-Dawley]; L-norleucine + 2-oxoglutarate <=> 2-oxohexanoate + L-glutamate [Rattus norvegicus, Bos taurus, Rattus norvegicus Sprague-Dawley]; only slight activity with phenylalanine, tryptophan, tyrosine, aspartate or alanine as amino group donors, glyoxylate is no amino group acceptor [Rattus norvegicus, Bos taurus, Rattus norvegicus Sprague-Dawley]; no kynurenine aminotransferase activity [Bos taurus]; 2-aminoadipate aminotransferase and kynurenine aminotransferase, EC 2.6.1.7, activities are properties of a single protein [Rattus norvegicus, Rattus norvegicus Sprague-Dawley]
Cofactors: pyridoxal 5'-phosphate [Rattus norvegicus, Bos taurus]
Inhibitors (-): 3-methylglutaric acid (6 mM, 2% inhibition) [Bos taurus]; 3-methylglutaric acid (6 mM, 38% inhibition) [Rattus norvegicus]; adipic acid (6 mM, 48% inhibition) [Bos taurus]; adipic acid (6 mM, 60% inhibition) [Rattus norvegicus]; azelaic acid (6 mM, 36% inhibition) [Bos taurus]; azelaic acid (6 mM, 38% inhibition) [Rattus norvegicus]; Decanoic acid (6 mM, 50% inhibition) [Bos taurus]; Decanoic acid (6 mM, 45% inhibition) [Rattus norvegicus]; Diethylglutaric acid (6 mM, 20% inhibition) [Bos taurus, Rattus norvegicus]; dimethylglutaric acid (6 mM, 15% inhibition) [Bos taurus]; dimethylglutaric acid (6 mM, 42% inhibition) [Rattus norvegicus]; Glutaric acid (6 mM, 5% inhibition) [Rattus norvegicus]; Kynurenic acid (1 mM, 30% inhibition) [Bos taurus]; Kynurenic acid (1 mM, 40% inhibition) [Rattus norvegicus]; oxaloacetic acid is no inhibitor [Bos taurus, Rattus norvegicus]; pimelic acid (6 mM, 28% inhibition) [Bos taurus]; pimelic acid (6 mM, 32% inhibition) [Rattus norvegicus]
KM: 0.5 mM for 2-oxoadipic acid (pH 7.0, 37°C) [Rattus norvegicus, Bos taurus]; 4.6 mM for L-Glutamic acid (pH 7.0, 37°C) [Rattus norvegicus, Bos taurus]
Specific activity: 0.53 µmol/min/mg [Bos taurus]
Localisation: cytoplasm [Rattus norvegicus, Bos taurus]; mitochondrion [Rattus norvegicus, Bos taurus]
Source tissue: kidney [Rattus norvegicus, Bos taurus]; liver [Rattus norvegicus]
Subunits: dimer (2 * 41000, SDS-PAGE) [Rattus norvegicus, Bos taurus]
Molecular weight: 41000 Da (2 * 41000, SDS-PAGE) [Rattus norvegicus, Bos taurus]
pH optimum: 7 [Rattus norvegicus, Bos taurus]
Stability: 0.1 mM dithiothreitol improves the stability of the enzyme by 50% [Bos taurus]
Storage: 4°C, partially purified enzyme in 8 mM potassium phosphate buffer, pH 7.1, 100% activity is lost when stored for 14 days [Bos taurus]; 4°C, partially purified enzyme in 8 mM potassium phosphate buffer, pH 7.1, 15% activity is lost when stored for 14 days [Rattus norvegicus]
Names used: AadAT [Rattus norvegicus, Bos taurus]

Mawal, M.R.; Deshmukh, D.R. Purification and properties of alpha-aminoadipate aminotransferase from rat kidney (1991), Prep. Biochem., 21, 63-73.
Organisms: Rattus norvegicus
Source tissue: kidney
Subunits: dimer (2 * 44500, SDS-PAGE)
Molecular weight: 44500 Da (2 * 44500, SDS-PAGE); 89000 Da (gel filtration)
Names used: AadAT

Okuno, E.; Tsujimoto, M.; Nakamura, M.; Kido, R. 2-Aminoadipate-2-oxoglutarate aminotransferase isoenzymes in human liver: a plausible physiological role in lysine and tryptophan metabolism (1993), Enzyme Protein, 47, 136-148.
Organisms: Homo sapiens
Protein: human
Natural substrates and products: L-2-aminoadipate + 2-oxoglutarate <=> 2-oxoadipate + L-glutamate (lysine and tryptophan metabolism)
Substrates and products: kynurenine + 2-oxoglutarate => kynurenic acid + L-glutamate; L-2-aminoadipate + 2-oxoglutarate <=> 2-oxoadipate + L-glutamate; L-tryptophan + 2-oxoglutarate -> 3-indole-2-oxopropanoate + L-glutamate; 2 isoenzymes, AadAT-I and AadAT-II, isoenzyme AadAT-II shows additional activity with tryptophan or kynurenine-2-oxoglutarate reaction, only slight activity with asparagine, alanine, arginine, ornithine, isoleucine, valine, leucine, lysine, serine, threonine, phenylalanine, tyrosine, histidine, glutamine, methionine or aspartate with 2-oxoglutarate
KM: 0.25 mM for L-2-aminoadipate (pH 8.0, 37°C isoenzyme AadAT-II); 1 mM for 2-oxoadipate (pH 8.0, 37°C isoenzyme AadAT-II); 1.1 mM for 2-oxoglutarate (pH 8.0, 37°C isoenzyme AadAT-I); 1.4 mM for glutamate (pH 8.0, 37°C); 2.5 mM for 2-oxoadipate (pH 8.0, 37°C isoenzyme AadAT-I); 3.2 mM for 2-oxoglutarate (pH 8.0, 37°C isoenzyme AadAT-II); 12.5 mM for L-glutamate (pH 8.0, 37°C, isoenzyme AadAT-II); 20 mM for L-2-aminoadipate (pH 8.0, 37°C)
Specific activity: 0.77 µmol/min/mg (isoenzyme AadAT-I); 10.68 µmol/min/mg (isoenzyme AadAT-II)
Localisation: cytoplasm (isoenzyme AadAT-I); cytosol; mitochondrion (isoenzyme AadAT-II)
Source tissue: liver
Subunits: dimer (2 * 46000, SDS-PAGE)
Molecular weight: 46000 Da (2 * 46000, SDS-PAGE); 98000 Da (isoenzyme AadAT-II, sucrose density gradient centrifugation); 104000 Da (isoenzyme AadAT-I, sucrose density gradient centrifugation)
pH optimum: 9-9.5 (isoenzyme AadAT-II); 9.5 (isoenzyme AadAT-I)
pH stability: 9-9.5 (isoenzyme AadAT-I, sensitive to pH changes, activity is quickly lost at a higher pH, isoenzyme AadAT-II is less sensitive to pH changes)
Purification: 2 isoenzymes, AadAT-I and AadAT-II
Names used: AadAT

Goh, D.L.; Patel, A.; Thomas, G.H.; Salomons, G.S.; Schor, D.S.; Jakobs, C.; Geraghty, M.T. Characterization of the human gene encoding alpha-aminoadipate aminotransferase (AADAT) (2002), Mol. Genet. Metab., 76, 172-180.
Organisms: Homo sapiens
Protein: AADAT (Q8N5Z0) (human; AADAT (Q8N5Z0): human)
Natural substrates and products: L-2-aminoadipate + 2-oxoglutarate <=> 2-oxoadipate + L-glutamate (lysine catabolic pathway)
Substrates and products: L-2-aminoadipate + 2-oxoglutarate <=> 2-oxoadipate + L-glutamate
Cofactors: pyridoxal 5'-phosphate
Source tissue: brain; heart; kidney; liver; ovary; pancreas; prostate; testis
Molecular weight: 50800 Da (cDNA analysis)
Cloning: gene AADAT sequenced
Application: pharmacology (L-alpha-aminoadipate is a component of the precursor to penicillin and cephalosporin)
Names used: AadAT

Miyazaki, T.; Miyazaki, J.; Yamane, H.; Nishiyama, M. alpha-Aminoadipate aminotransferase from an extremely thermophilic bacterium, Thermus thermophilus (2004), Microbiology, 150, 2327-2334.
Organisms: Thermus thermophilus
Substrates and products: 2-oxo-3-methylvalerate + L-glutamate -> 2-amino-3-methylpentanoate + 2-oxoglutarate; 2-oxoadipate + L-glutamate -> L-2-aminoadipate + 2-oxoglutarate; 2-oxoisocaproate + L-glutamate -> L-leucine + 2-oxoglutarate; 2-oxoisovalerate + L-glutamate -> L-valine + 2-oxoglutarate; oxaloacetate + L-glutamate -> 2-aminosuccinate + 2-oxoglutarate; phenylpyruvate + 2-aminoadipate -> L-phenylalanine + 2-oxoglutarate; pyruvate + L-glutamate -> L-alanine + 2-oxoglutarate
KM: 0.0133 mM for 2-oxoisovalerate (pH 7.5, 45°C); 0.024 mM for 2-oxoadipate (pH 7.5, 45°C); 0.0288 mM for 2-oxoisocaproate (pH 7.5, 45°C); 0.1483 mM for 2-oxo-3-methylvalerate (pH 7.5, 45°C)
kcat: 2.1 s-1 for 2-oxoisovalerate (pH 7.5, 45°C); 3.5 s-1 for 2-oxo-3-methylvalerate (pH 7.5, 45°C); 17.8 s-1 for 2-oxoisocaproate (pH 7.5, 45°C); 22.3 s-1 for 2-oxoadipate (pH 7.5, 45°C)
Specific activity: 513 µmol/min/mg (substrate phenylpyruvate, pH 7.5, 45°C); 561 µmol/min/mg (substrate 2-oxo-3-methylvalerate, pH 7.5, 45°C); 568 µmol/min/mg (substrate pyruvate, pH 7.5, 45°C); 661 µmol/min/mg (substrate oxaloacetate, pH 7.5, 45°C); 1102 µmol/min/mg (substrate 2-oxoisovalerate, pH 7.5, 45°C); 5079 µmol/min/mg (substrate 2-oxoisocaproate, pH 7.5, 45°C); 6788 µmol/min/mg (substrate 2-oxoadipate, pH 7.5, 45°C)
Variants: enzyme disruption mutant, needs longer lag phase for growth and shows slower growth in minimal medium. Addition of alpha-aminoadipate or lysine shortens the lag phase and improves growth rate
Subunits: dimer (2 * 43845, calculated, 2 * 44000, SDS-PAGE)
Molecular weight: sedimentation equilibrium analysis, equilibrium constant 2.4 + 10-5 M; 43845 Da (2 * 43845, calculated, 2 * 44000, SDS-PAGE); 44000 Da (2 * 43845, calculated, 2 * 44000, SDS-PAGE)

Tomita, T.; Miyagawa, T.; Miyazaki, T.; Fushinobu, S.; Kuzuyama, T.; Nishiyama, M. Mechanism for multiple-substrates recognition of alpha-aminoadipate aminotransferase from Thermus thermophilus (2008), Proteins, 75, 348-359.
Organisms: Thermus thermophilus
Substrates and products: 2-aminoadipate + pyruvate -> 2-oxoadipate + L-alanine; 2-oxoadipate + L-glutamate -> L-2-aminoadipate + 2-oxoglutarate; L-leucine + 2-oxoglutarate -> 4-methyl-2-oxopentanoate + L-glutamate; AAA-AT can recognize various kinds of substrates using the mobile alpha2 helix; phenylpyruvate + 2-aminoadipate -> L-phenylalanine + 2-oxoglutarate
Thermal stability: the crystal structures and site-directed mutagenesis reveales that intersubunit-electrostatic interactions contributes to the elevated thermostability of this enzyme
Crystal structure: crystal structures of AAA-AT in four forms: with pyridoxal 5'-phosphate (PLP) (PLP complex), with PLP and leucine (PLP/Leu complex), with N-phosphopyridoxyl-leucine (PPL) (PPL complex), and with N-phosphopyridoxyl-alpha-aminoadipate (PPA) at 2.67, 2.26, 1.75, and 1.67 A resolution, respectively; in complex with pyridoxal 5'-phosphate, with pyridoxal 5'-phosphate and leucine, with N-phosphopyridoxyl-leucine, and with N-phosphopyridoxyl-alpha-aminoadipate, at 2.67, 2.26, 1.75 and 1.67 A resolution, respectively. Enzyme contains a mobile alpha2-helix involved in substrate recognition
Names used: AAA-AT; alpha-aminoadipate aminotransferase

Ouchi, T.; Tomita, T.; Miyagawa, T.; Kuzuyama, T.; Nishiyama, M. Dual roles of a conserved pair, Arg23 and Ser20, in recognition of multiple substrates in alpha-aminoadipate aminotransferase from Thermus thermophilus (2009), Biochem. Biophys. Res. Commun., 388, 21-27.
Organisms: Thermus thermophilus
Protein: lysN (Q72LL6)
Substrates and products: 2-oxoisocaproate + L-glutamate -> ?; L-2-aminoadipate + 2-oxoglutarate -> 2-oxoadipate + L-glutamate; L-leucine + 2-oxoglutarate -> 4-methyl-2-oxopentanoate + L-glutamate; negligible activity is observed for L-Asp
Cofactors: pyridoxal 5'-phosphate
KM: 0.048 mM for 2-oxoisocaproate (mutant enzyme R23A, in 50 mM HEPESNaOH buffer, pH 8.0, containing 50 mM NH4Cl, 0.15 mM pyridoxal 5'-phosphate, at 45°C); 0.05 mM for 2-oxoisocaproate (mutant enzyme S20E, in 50 mM HEPESNaOH buffer, pH 8.0, containing 50 mM NH4Cl, 0.15 mM pyridoxal 5'-phosphate, at 45°C); 0.091 mM for 2-oxoisocaproate (mutant enzyme R23Q, in 50 mM HEPESNaOH buffer, pH 8.0, containing 50 mM NH4Cl, 0.15 mM pyridoxal 5'-phosphate, at 45°C); 0.2 mM for L-leucine (mutant enzyme S20E, in 50 mM HEPES-NaOH buffer, pH 8.0, 50 mM KCl, 0.15 mM pyridoxal 5'-phosphate, at 45°C); 0.27 mM for 2-oxoglutarate (wild type enzyme, using L-leucine as cosubstrate, in 50 mM HEPES-NaOH buffer, pH 8.0, 50 mM KCl, 0.15 mM pyridoxal 5'-phosphate, at 45°C); 0.3 mM for 2-oxoglutarate (wild type enzyme, using L-2-aminoadipate as cosubstrate, in 50 mM HEPES-NaOH buffer, pH 8.0, 50 mM KCl, 0.15 mM pyridoxal 5'-phosphate, at 45°C); 0.39 mM for L-leucine (mutant enzyme R23A, in 50 mM HEPES-NaOH buffer, pH 8.0, 50 mM KCl, 0.15 mM pyridoxal 5'-phosphate, at 45°C); 0.4 mM for 2-oxoglutarate (mutant enzyme S20E, using L-leucine as cosubstrate, in 50 mM HEPES-NaOH buffer, pH 8.0, 50 mM KCl, 0.15 mM pyridoxal 5'-phosphate, at 45°C); 0.41 mM for 2-oxoglutarate (mutant enzyme S20E, using L-2-aminoadipate as cosubstrate, in 50 mM HEPES-NaOH buffer, pH 8.0, 50 mM KCl, 0.15 mM pyridoxal 5'-phosphate, at 45°C); 0.42 mM for 2-oxoglutarate (mutant enzyme R23Q, using L-2-aminoadipate as cosubstrate, in 50 mM HEPES-NaOH buffer, pH 8.0, 50 mM KCl, 0.15 mM pyridoxal 5'-phosphate, at 45°C); 0.43 mM for 2-oxoisocaproate (wild type enzyme, in 50 mM HEPESNaOH buffer, pH 8.0, containing 50 mM NH4Cl, 0.15 mM pyridoxal 5'-phosphate, at 45°C); 0.46 mM for L-glutamate (wild type enzyme, using 2-oxoisocaproate as cosubstrate, in 50 mM HEPESNaOH buffer, pH 8.0, containing 50 mM NH4Cl, 0.15 mM pyridoxal 5'-phosphate, at 45°C); 0.54 mM for 2-oxoglutarate (mutant enzyme R23A, using L-2-aminoadipate as cosubstrate, in 50 mM HEPES-NaOH buffer, pH 8.0, 50 mM KCl, 0.15 mM pyridoxal 5'-phosphate, at 45°C); 0.55 mM for 2-oxoglutarate (mutant enzyme R23Q, using L-leucine as cosubstrate, in 50 mM HEPES-NaOH buffer, pH 8.0, 50 mM KCl, 0.15 mM pyridoxal 5'-phosphate, at 45°C); 0.61 mM for 2-oxoglutarate (mutant enzyme R23A, using L-leucine as cosubstrate, in 50 mM HEPES-NaOH buffer, pH 8.0, 50 mM KCl, 0.15 mM pyridoxal 5'-phosphate, at 45°C); 0.81 mM for L-2-aminoadipate (wild type enzyme, in 50 mM HEPES-NaOH buffer, pH 8.0, 50 mM KCl, 0.15 mM pyridoxal 5'-phosphate, at 45°C); 0.88 mM for L-leucine (mutant enzyme R23Q, in 50 mM HEPES-NaOH buffer, pH 8.0, 50 mM KCl, 0.15 mM pyridoxal 5'-phosphate, at 45°C); 0.95 mM for L-leucine (wild type enzyme, in 50 mM HEPES-NaOH buffer, pH 8.0, 50 mM KCl, 0.15 mM pyridoxal 5'-phosphate, at 45°C); 3.3 mM for L-2-aminoadipate (mutant enzyme R23A, in 50 mM HEPES-NaOH buffer, pH 8.0, 50 mM KCl, 0.15 mM pyridoxal 5'-phosphate, at 45°C); 7 mM for L-2-aminoadipate (mutant enzyme S20E, in 50 mM HEPES-NaOH buffer, pH 8.0, 50 mM KCl, 0.15 mM pyridoxal 5'-phosphate, at 45°C); 11 mM for L-2-aminoadipate (mutant enzyme R23Q, in 50 mM HEPES-NaOH buffer, pH 8.0, 50 mM KCl, 0.15 mM pyridoxal 5'-phosphate, at 45°C); 62 mM for L-glutamate (mutant enzyme R23Q, using 2-oxoisocaproate as cosubstrate, in 50 mM HEPESNaOH buffer, pH 8.0, containing 50 mM NH4Cl, 0.15 mM pyridoxal 5'-phosphate, at 45°C); 82 mM for L-glutamate (mutant enzyme S20E, using 2-oxoisocaproate as cosubstrate, in 50 mM HEPESNaOH buffer, pH 8.0, containing 50 mM NH4Cl, 0.15 mM pyridoxal 5'-phosphate, at 45°C); 250 mM for L-glutamate (mutant enzyme R23A, using 2-oxoisocaproate as cosubstrate, in 50 mM HEPESNaOH buffer, pH 8.0, containing 50 mM NH4Cl, 0.15 mM pyridoxal 5'-phosphate, at 45°C)
kcat: 0.009 s-1 for L-leucine (mutant enzyme R23A, in 50 mM HEPES-NaOH buffer, pH 8.0, 50 mM KCl, 0.15 mM pyridoxal 5'-phosphate, at 45°C); 0.011 s-1 for L-2-aminoadipate (mutant enzyme R23A, in 50 mM HEPES-NaOH buffer, pH 8.0, 50 mM KCl, 0.15 mM pyridoxal 5'-phosphate, at 45°C); 0.023 s-1 for L-leucine (mutant enzyme S20E, in 50 mM HEPES-NaOH buffer, pH 8.0, 50 mM KCl, 0.15 mM pyridoxal 5'-phosphate, at 45°C); 0.04 s-1 for L-2-aminoadipate (mutant enzyme S20E, in 50 mM HEPES-NaOH buffer, pH 8.0, 50 mM KCl, 0.15 mM pyridoxal 5'-phosphate, at 45°C); 0.05 s-1 for L-leucine (mutant enzyme R23Q, in 50 mM HEPES-NaOH buffer, pH 8.0, 50 mM KCl, 0.15 mM pyridoxal 5'-phosphate, at 45°C); 0.083 s-1 for L-2-aminoadipate (mutant enzyme R23Q, in 50 mM HEPES-NaOH buffer, pH 8.0, 50 mM KCl, 0.15 mM pyridoxal 5'-phosphate, at 45°C); 0.23 s-1 for L-glutamate (mutant enzyme R23A, using 2-oxoisocaproate as cosubstrate, in 50 mM HEPESNaOH buffer, pH 8.0, containing 50 mM NH4Cl, 0.15 mM pyridoxal 5'-phosphate, at 45°C); 0.5 s-1 for L-glutamate (mutant enzyme R23Q, using 2-oxoisocaproate as cosubstrate, in 50 mM HEPES-NaOH buffer, pH 8.0, containing 50 mM NH4Cl, 0.15 mM pyridoxal 5'-phosphate, at 45°C); 1.2 s-1 for L-glutamate (mutant enzyme S20E, using 2-oxoisocaproate as cosubstrate, in 50 mM HEPESNaOH buffer, pH 8.0, containing 50 mM NH4Cl, 0.15 mM pyridoxal 5'-phosphate, at 45°C); 5.1 s-1 for L-leucine (wild type enzyme, in 50 mM HEPES-NaOH buffer, pH 8.0, 50 mM KCl, 0.15 mM pyridoxal 5'-phosphate, at 45°C); 6.7 s-1 for L-2-aminoadipate (wild type enzyme, in 50 mM HEPES-NaOH buffer, pH 8.0, 50 mM KCl, 0.15 mM pyridoxal 5'-phosphate, at 45°C); 16 s-1 for L-glutamate (wild type enzyme, using 2-oxoisocaproate as cosubstrate, in 50 mM HEPES-NaOH buffer, pH 8.0, containing 50 mM NH4Cl, 0.15 mM pyridoxal 5'-phosphate, at 45°C)
kcat/KM: 0.0009 mM-1 s-1 for L-glutamate (mutant enzyme R23A, using 2-oxoisocaproate as cosubstrate, in 50 mM HEPESNaOH buffer, pH 8.0, containing 50 mM NH4Cl, 0.15 mM pyridoxal 5'-phosphate, at 45°C); 0.0033 mM-1 s-1 for L-2-aminoadipate (mutant enzyme R23A, in 50 mM HEPES-NaOH buffer, pH 8.0, 50 mM KCl, 0.15 mM pyridoxal 5'-phosphate, at 45°C); 0.0057 mM-1 s-1 for L-2-aminoadipate (mutant enzyme S20E, in 50 mM HEPES-NaOH buffer, pH 8.0, 50 mM KCl, 0.15 mM pyridoxal 5'-phosphate, at 45°C); 0.0075 mM-1 s-1 for L-2-aminoadipate (mutant enzyme R23Q, in 50 mM HEPES-NaOH buffer, pH 8.0, 50 mM KCl, 0.15 mM pyridoxal 5'-phosphate, at 45°C); 0.0081 mM-1 s-1 for L-glutamate (mutant enzyme R23Q, using 2-oxoisocaproate as cosubstrate, in 50 mM HEPESNaOH buffer, pH 8.0, containing 50 mM NH4Cl, 0.15 mM pyridoxal 5'-phosphate, at 45°C); 0.014 mM-1 s-1 for L-glutamate (mutant enzyme S20E, using 2-oxoisocaproate as cosubstrate, in 50 mM HEPESNaOH buffer, pH 8.0, containing 50 mM NH4Cl, 0.15 mM pyridoxal 5'-phosphate, at 45°C); 0.015 mM-1 s-1 for 2-oxoglutarate (mutant enzyme R23A, using L-leucine as cosubstrate, in 50 mM HEPES-NaOH buffer, pH 8.0, 50 mM KCl, 0.15 mM pyridoxal 5'-phosphate, at 45°C); 0.021 mM-1 s-1 for 2-oxoglutarate (mutant enzyme R23A, using L-2-aminoadipate as cosubstrate, in 50 mM HEPES-NaOH buffer, pH 8.0, 50 mM KCl, 0.15 mM pyridoxal 5'-phosphate, at 45°C); 0.023 mM-1 s-1 for L-leucine (mutant enzyme R23A, in 50 mM HEPES-NaOH buffer, pH 8.0, 50 mM KCl, 0.15 mM pyridoxal 5'-phosphate, at 45°C); 0.057 mM-1 s-1 for L-leucine (mutant enzyme R23Q, in 50 mM HEPES-NaOH buffer, pH 8.0, 50 mM KCl, 0.15 mM pyridoxal 5'-phosphate, at 45°C); 0.06 mM-1 s-1 for 2-oxoglutarate (mutant enzyme S20E, using L-leucine as cosubstrate, in 50 mM HEPES-NaOH buffer, pH 8.0, 50 mM KCl, 0.15 mM pyridoxal 5'-phosphate, at 45°C); 0.091 mM-1 s-1 for 2-oxoglutarate (mutant enzyme R23Q, using L-leucine as cosubstrate, in 50 mM HEPES-NaOH buffer, pH 8.0, 50 mM KCl, 0.15 mM pyridoxal 5'-phosphate, at 45°C); 0.097 mM-1 s-1 for 2-oxoglutarate (mutant enzyme S20E, using L-2-aminoadipate as cosubstrate, in 50 mM HEPES-NaOH buffer, pH 8.0, 50 mM KCl, 0.15 mM pyridoxal 5'-phosphate, at 45°C); 0.12 mM-1 s-1 for L-leucine (mutant enzyme S20E, in 50 mM HEPES-NaOH buffer, pH 8.0, 50 mM KCl, 0.15 mM pyridoxal 5'-phosphate, at 45°C); 0.2 mM-1 s-1 for 2-oxoglutarate (mutant enzyme R23Q, using L-2-aminoadipate as cosubstrate, in 50 mM HEPES-NaOH buffer, pH 8.0, 50 mM KCl, 0.15 mM pyridoxal 5'-phosphate, at 45°C); 4.8 mM-1 s-1 for 2-oxoisocaproate (mutant enzyme R23A, in 50 mM HEPESNaOH buffer, pH 8.0, containing 50 mM NH4Cl, 0.15 mM pyridoxal 5'-phosphate, at 45°C); 5.4 mM-1 s-1 for L-leucine (wild type enzyme, in 50 mM HEPES-NaOH buffer, pH 8.0, 50 mM KCl, 0.15 mM pyridoxal 5'-phosphate, at 45°C); 5.5 mM-1 s-1 for 2-oxoisocaproate (mutant enzyme R23Q, in 50 mM HEPESNaOH buffer, pH 8.0, containing 50 mM NH4Cl, 0.15 mM pyridoxal 5'-phosphate, at 45°C); 8.2 mM-1 s-1 for L-2-aminoadipate (wild type enzyme, in 50 mM HEPES-NaOH buffer, pH 8.0, 50 mM KCl, 0.15 mM pyridoxal 5'-phosphate, at 45°C); 19 mM-1 s-1 for 2-oxoglutarate (wild type enzyme, using L-leucine as cosubstrate, in 50 mM HEPES-NaOH buffer, pH 8.0, 50 mM KCl, 0.15 mM pyridoxal 5'-phosphate, at 45°C); 22 mM-1 s-1 for 2-oxoglutarate (wild type enzyme, using L-2-aminoadipate as cosubstrate, in 50 mM HEPES-NaOH buffer, pH 8.0, 50 mM KCl, 0.15 mM pyridoxal 5'-phosphate, at 45°C); 24 mM-1 s-1 for 2-oxoisocaproate (mutant enzyme S20E, in 50 mM HEPESNaOH buffer, pH 8.0, containing 50 mM NH4Cl, 0.15 mM pyridoxal 5'-phosphate, at 45°C); 34 mM-1 s-1 for 2-oxoisocaproate (wild type enzyme, in 50 mM HEPESNaOH buffer, pH 8.0, containing 50 mM NH4Cl, 0.15 mM pyridoxal 5'-phosphate, at 45°C); 37 mM-1 s-1 for L-glutamate (wild type enzyme, using 2-oxoisocaproate as cosubstrate, in 50 mM HEPESNaOH buffer, pH 8.0, containing 50 mM NH4Cl, 0.15 mM pyridoxal 5'-phosphate, at 45°C)
Variants: R23A (the mutation causes 4.1fold increase in the Km value for L-2-aminoadipate, the Km value for L-Glu increases 546fold, the Km value for L-Leu is not greatly affected); R23Q (the mutation causes 13.7fold increase in the Km value for L-2-aminoadipate, the Km value for L-Glu increases 134fold, the Km value for L-Leu is not greatly affected); S20E (the mutant shows decreased kcat values compared to the wild type enzyme)
Crystal structure: complexed with N-(5'-phosphopyridoxyl)-L-glutamate, vapor diffusion method, using 16% (w/v) PEG3350, 100 mM HEPES, pH 7.0, and 200 mM calcium acetate, at 20°C
Cloning: expressed in Escherichia coli BL21(DE3) cells
Purification: ammonium sulfate precipitation and Superdex 200 gel filtration
Names used: AAA-AT; alpha-aminoadipate aminotransferase

Han, Q.; Cai, T.; Tagle, D.A.; Robinson, H.; Li, J. Substrate specificity and structure of human aminoadipate aminotransferase/kynurenine aminotransferase II (2008), Biosci. Rep., 28, 205-215.
Organisms: Homo sapiens
Protein: AADAT (Q8N5Z0)
Substrates and products: L-2-aminoadipate + 2-oxoglutarate -> 2-oxoadipate + L-glutamate
Localisation: cytoplasm
Names used: AadAT; aminoadipate aminotransferase; aminoadipate aminotransferase/kynurenine aminotransferase II; KAT II/AADAT (bifunctional enzyme with kynurenine aminotransferase activity and aminoadipate aminotransferase function); kynurenine aminotransferase II; KAT II is identical to AADAT (aminoadipate aminotransferase)

Han, Q.; Cai, T.; Tagle, D.A.; Li, J. Structure, expression, and function of kynurenine aminotransferases in human and rodent brains (2010), Cell. Mol. Life Sci., 67, 353-368.
Organisms: Homo sapiens, Mus musculus, Rattus norvegicus
Protein: AADAT (Q8N5Z0) [Homo sapiens]
Substrates and products: L-2-aminoadipate + 2-oxoglutarate -> 2-oxoadipate + L-glutamate (also transamination of methionine, 2-oxocaproic acid, phenylpyruvate and 2-oxo-4-methylthiobutyrate) [Homo sapiens]
Inhibitors (-): (S)-4-ethylsulfonylbenzoylalanine [Rattus norvegicus]
Localisation: mitochondrion [Homo sapiens]
Source tissue: brain [Mus musculus, Rattus norvegicus, Homo sapiens]; kidney [Rattus norvegicus]
pH range: 7-9 [Mus musculus, Rattus norvegicus, Homo sapiens]
Names used: aminoadipate aminotransferase [Mus musculus, Rattus norvegicus, Homo sapiens]